MNXR153418: 1-Deoxy-D-xylulose kinase

Reaction: H(+) + ADP + 1-deoxy-D-xylulose 5-phosphate = ATP + 1-deoxy-D-xylulose
Mass and charge balanced.
Compounds:
- H(+) (MNXM1; mnx:PROTON), H, charge 1, SMILES [H+]
- ADP (MNXM40333; chebi:456216), C10H12N5O10P2, charge -3, SMILES NC1=NC=NC2=C1N=CN2[C@@H]1O[C@H](COP(=O)([O-])OP(=O)([O-])[O-])[C@@H](O)[C@H]1O
- 1-deoxy-D-xylulose 5-phosphate (MNXM622; chebi:57792), C5H9O7P, charge -2, SMILES CC(=O)[C@@H](O)[C@H](O)COP(=O)([O-])[O-]
- ATP (MNXM3; chebi:30616), C10H12N5O13P3, charge -4, SMILES NC1=NC=NC2=C1N=CN2[C@@H]1O[C@H](COP(=O)([O-])OP(=O)([O-])OP(=O)([O-])[O-])[C@@H](O)[C@H]1O
- 1-deoxy-D-xylulose (MNXM732961; biggM:dxyl), C5H10O4, charge 0, SMILES CC1(O)OCC(O)C1O
EC numbers: 2.7.1

The same reaction in each source database:
- BiGG DXYLK (1-Deoxy-D-xylulose kinase): ADP C10H12N5O10P2 + 1-deoxy-D-xylulose 5-phosphate + H+ = ATP C10H12N5O13P3 + 1-deoxy-D-xylulose
